Relations of Homo sapiens OLFM5P in Comparative Toxicogenomics Database, through Pathway Commons

OLFM5P is affected by S-(1,2-dichlorovinyl)-L-cysteine [PMID 35811015].